Text mining of the figure suggests these Homo sapiens genes: TP53, MAPK3, MAPK1, MAPK9, MAPK11, MAPK13, MAPK8, MAPK14, MAPK12, MAPK10

Caption: ONE induces strong ERK activation at an early time point, which is subsequently followed by p53-mediated apoptosis. In this model, ERK, but not JNK or p38, plays as an upstream regulator of ONE-induced cytotoxicity. While the mechanisms for ERK activation by ONE are unclear and require further study, we hypothesize that either direct interaction of ONE and ERK or ONE-mediated generation of reactive oxygen species might be an important factor in this regulatory mechanism.
Paper: THE ESSENTIAL ROLE OF ERK IN 4-OXO-2-NONENAL MEDIATED CYTOTOXICITY IN SH-SY5Y HUMAN NEUROBLASTOMA CELLS. Hyun-Pil Lee, et al. J Neurochem. ;108(6):1434-1441. PMC2677392, F6
Pathway figure: ESSENTIAL ROLE OF ERK IN 4-OXO-2-NONENAL MEDIATED CYTOTOXICITY IN SH-SY5Y HUMAN NEUROBLASTOMA CELLS
